Pathway figure: Metabolic Analysis Reveals Changes in the Mevalonate and Juvenile Hormone Synthesis Pathways Linked to the Mosquito Reproductive Physiology
Paper: Metabolic Analysis Reveals Changes in the Mevalonate and Juvenile Hormone Synthesis Pathways Linked to the Mosquito Reproductive Physiology. Crisalejandra Rivera-Perez, et al. Insect Biochem Mol Biol. ;51:1-9. PMC4107215, F2

Caption: Enzyme names abbreviations: Acetoacetyl-CoA thiolase: Thiolase; HMGCoA synthase: HMGS; HMG-CoA reductase: HMGR; Mevalonate kinase: MK; Phosphomevalonate kinase: PMK; Diphosphomevalonate decarboxylase: PPM-Dec; IPP isomerase: IPPI; FPP synthase: FPPS; Farnesyl pyrophosphatase: FPPase; Farnesol dehydrogenase: FOL-SDR; Farnesal dehydrogenase: FALDH; Juvenile hormone acid methyltransferase: JHAMT and Methyl farnesoate epoxidase: EPOX.
